AKT2 (Homo sapiens): relations recorded in NCI Pathway Interaction Database
The pairs below are inferred automatically from reactions and complexes. Any citations are for those, not for the pair itself.

AKT2 controls phosphorylation of GSK3B [PMID 9478990, 9582355, 9712142, 12668767, 17478001, 17604717 and 3 more].